Oxaliplatin
Mus musculus, Comparative Toxicogenomics Database, MeSH D000077150

Oxaliplatin results in increased expression of protein:
- Bad, Bax, Cdkn1b, Cdkn2a (PMID 30031110)
- Casp3, Fos (PMID 24908156)

Oxaliplatin results in decreased expression of protein:
- Bcl2, Cdkn1a, Plxna2 (PMID 30031110)
- Cat, Gpt, Txn1 (PMID 36812960)

Oxaliplatin results in increased expression of mRNA:
- Bax, Casp3 (PMID 36812960)
- Cacna2d1 (PMID 19336915)
- Mir204 (PMID 30031110)

Oxaliplatin results in increased activity of protein:
- Ache (PMID 34896366)
- Mpo (PMID 24908156)

Oxaliplatin results in decreased expression of mRNA:
- Bcl2, Txn1 (PMID 36812960)

Oxaliplatin results in increased cleavage of protein:
- Casp3 (PMID 36812960)

Oxaliplatin results in decreased phosphorylation of protein:
- Stat6 (PMID 21765211)

Interactions in context:
- MTDZ compound inhibits the reaction [Oxaliplatin results in increased activity of ACHE protein] (PMID 34896366)
- Acetylcysteine inhibits the reaction [Oxaliplatin results in increased expression of CASP3 protein] (PMID 24908156)
- Quercetin inhibits the reaction [Oxaliplatin results in increased expression of CASP3 protein] (PMID 24908156)
- Resveratrol inhibits the reaction [Oxaliplatin results in increased expression of CASP3 protein] (PMID 24908156)
- Rutin inhibits the reaction [Oxaliplatin results in increased expression of CASP3 protein] (PMID 24908156)
- CRY1 protein affects the susceptibility to Oxaliplatin (PMID 39903276)
- CRY2 protein affects the susceptibility to Oxaliplatin (PMID 39903276)
- Acetylcysteine inhibits the reaction [Oxaliplatin results in increased expression of FOS protein] (PMID 24908156)
- Quercetin inhibits the reaction [Oxaliplatin results in increased expression of FOS protein] (PMID 24908156)
- Resveratrol inhibits the reaction [Oxaliplatin results in increased expression of FOS protein] (PMID 24908156)
- Rutin inhibits the reaction [Oxaliplatin results in increased expression of FOS protein] (PMID 24908156)
- Quercetin inhibits the reaction [Oxaliplatin results in increased activity of MPO protein] (PMID 24908156)
- SLC31A1 gene mutant form results in decreased susceptibility to Oxaliplatin (PMID 16847145)
- SLC31A1 protein results in increased uptake of Oxaliplatin (PMID 16847145)
- TLR4 protein results in decreased susceptibility to Oxaliplatin (PMID 18789402)

Effects on cell and tissue processes:
- 2-(4-morpholinyl)-8-phenyl-4H-1-benzopyran-4-one inhibits the reaction [Oxaliplatin results in increased apoptotic process], in Colon, Cell Line, Tumor (PMID 18789402)
- Lipopolysaccharides inhibits the reaction [Oxaliplatin results in increased apoptotic process], in Colon, Cell Line, Tumor (PMID 18789402)
- Oxaliplatin results in increased apoptotic process, in Colon, Cell Line, Tumor (PMID 18789402)
- Oxaliplatin results in increased apoptotic process, in Ganglia, Spinal, Sensory Receptor Cells, Cells, Cultured (PMID 30031110)
- pyrrolidine dithiocarbamic acid inhibits the reaction [Oxaliplatin results in increased apoptotic process], in Colon, Cell Line, Tumor (PMID 18789402)
- Sirolimus inhibits the reaction [Lipopolysaccharides inhibits the reaction [Oxaliplatin results in increased apoptotic process]], in Colon, Cell Line, Tumor (PMID 18789402)
- MTDZ compound affects the reaction [Oxaliplatin affects ATP hydrolysis activity], in Cerebral Cortex (PMID 34896366)
- MTDZ compound affects the reaction [Oxaliplatin affects ATP hydrolysis activity], in Hippocampus (PMID 34896366)
- MTDZ compound affects the reaction [Oxaliplatin affects ATP hydrolysis activity], in Spinal Cord (PMID 34896366)
- Oxaliplatin affects ATP hydrolysis activity, in Cerebral Cortex (PMID 34896366)
- Oxaliplatin affects ATP hydrolysis activity, in Hippocampus (PMID 34896366)
- Oxaliplatin affects ATP hydrolysis activity, in Spinal Cord (PMID 34896366)
- Oxaliplatin results in decreased cell growth, in Ganglia, Spinal, Sensory Receptor Cells, Cells, Cultured (PMID 30031110)
- Oxaliplatin results in decreased cellular metabolic process, in Skin, Cell Line, Tumor (PMID 29970094)
- MTDZ compound inhibits the reaction [Oxaliplatin affects cognition] (PMID 34896366)
- Oxaliplatin affects cognition (PMID 34896366)
- MTDZ compound inhibits the reaction [Oxaliplatin results in increased detection of oxidative stress], in Cerebral Cortex (PMID 34896366)
- MTDZ compound inhibits the reaction [Oxaliplatin results in increased detection of oxidative stress], in Hippocampus (PMID 34896366)
- MTDZ compound inhibits the reaction [Oxaliplatin results in increased detection of oxidative stress], in Spinal Cord (PMID 34896366)
- Oxaliplatin results in increased detection of oxidative stress, in Cerebral Cortex (PMID 34896366)
- Oxaliplatin results in increased detection of oxidative stress, in Hippocampus (PMID 34896366)
- Oxaliplatin results in increased detection of oxidative stress, in Spinal Cord (PMID 34896366)
- Oxaliplatin results in increased detection of oxidative stress, in Serum (PMID 36812960)
- [Oxaliplatin results in increased detection of oxidative stress] which results in increased abundance of Malondialdehyde, in Serum (PMID 36812960)
- MTDZ compound inhibits the reaction [Oxaliplatin results in decreased exploration behavior] (PMID 34896366)
- Oxaliplatin results in decreased exploration behavior (PMID 34896366)
- MTDZ compound inhibits the reaction [Oxaliplatin results in decreased memory] (PMID 34896366)
- Oxaliplatin results in decreased memory (PMID 34896366)
- Oxaliplatin results in decreased neuron projection development, in Ganglia, Spinal, Sensory Receptor Cells, Cells, Cultured (PMID 30031110)
- Oxaliplatin results in increased positive regulation of cell death, in Hepatocytes, Cells, Cultured (PMID 31978392)
- azelastine inhibits the reaction [Oxaliplatin results in increased positive regulation of mast cell degranulation], in Skin, Mast Cells (PMID 26804251)
- Oxaliplatin results in increased positive regulation of mast cell degranulation, in Skin, Mast Cells (PMID 26804251)
- camostat inhibits the reaction [Oxaliplatin results in increased positive regulation of serine-type peptidase activity], in Skin (PMID 26804251)
- Oxaliplatin results in increased positive regulation of serine-type peptidase activity, in Skin (PMID 26804251)
- Oxaliplatin results in increased response to cold, in Foot (PMID 34252480)
- tetrahydropalmatine inhibits the reaction [Oxaliplatin results in increased response to cold], in Foot (PMID 34252480)
- MTDZ compound inhibits the reaction [Oxaliplatin results in increased sensory perception of pain], in Foot (PMID 34896366)
- Oxaliplatin results in increased sensory perception of pain, in Foot (PMID 34896366)
- MTDZ compound affects the reaction [Oxaliplatin results in increased superoxide dismutase activity], in Cerebral Cortex (PMID 34896366)
- MTDZ compound affects the reaction [Oxaliplatin results in increased superoxide dismutase activity], in Hippocampus (PMID 34896366)
- Oxaliplatin results in increased superoxide dismutase activity, in Cerebral Cortex (PMID 34896366)
- Oxaliplatin results in increased superoxide dismutase activity, in Hippocampus (PMID 34896366)
- [tetrahydropalmatine results in decreased xenobiotic transport] which results in decreased import of Oxaliplatin, in Ganglia, Spinal, Neurons (PMID 34252480)
